Organism: Homo sapiens

Complexes listed under this subunit:
1. [this subunit] x3 [PDB; PDB:8oik]

Subunit: SAMD4A